Interactions at growth cones
Eph/ephrin signaling: networks. Dina Arvanitis, et al. Genes Dev. 2008 Feb 15;22(4):416-429. PMC2731651, Figure 5

Interactions at growth cones. Binding of WRK-1 and Eph/VAB-1 in trans prevents midline crossing. VAB-1 also interacts with SAX-3 in cis. Growth cone retraction requires termination of contact between Eph- and ephrin-expressing cells. This is achieved by cleavage of ephrin ectodomain by ADAM10 in trans and/or endocytosis of Eph/ephrin complexes, followed by processing of the ectodomain in the endosomal/lyzosomal pathway. Subsequent to ectodomain shedding, processed ephrins are targets for PS cleavage that releases the ICD in the cytosol.

Possible Homo sapiens genes, matched automatically to the figure's text: ADAM10, ROBO1, EPHA1
